BBLN (Homo sapiens): relations recorded in Comparative Toxicogenomics Database
Pathway Commons computed the links between genes from records about chemicals. Many just mean that two genes share a chemical or a treatment in the cited papers.

BBLN has its expression controlled by INS [PMID 28628672]; TGFB1 [PMID 30165855].
BBLN is affected by 17beta-estradiol [PMID 30165855]; 3-isobutyl-1-methyl-7H-xanthine [PMID 28628672]; FR900359 [PMID 37730182]; N(alpha)-methyl-L-tryptophan [PMID 31054353]; acetylsalicylic acid [PMID 11906190]; benzo[a]pyrene [PMID 20106945, 27901495]; benzo[a]pyrene diol epoxide I [PMID 19150397]; bisphenol F [PMID 28628672]; bortezomib [PMID 20977926]; cisplatin [PMID 27392435]; coumarin [PMID 35688186]; dexamethasone [PMID 28628672]; doxorubicin [PMID 29803840]; indometacin [PMID 28628672]; isotretinoin [PMID 20436886]; paracetamol [PMID 21420995, 29067470, 33387578]; potassium dichromate [PMID 23718831]; silicon dioxide [PMID 25895662]; sodium arsenite [PMID 34032870]; tert-butyl hydroperoxide [PMID 15336504]; thimerosal [PMID 27188386]; valproic acid [PMID 25979313, 27188386]; zoledronic acid [PMID 24714768].